MNXR150063: trans-octadec-2-enoyl-[acyl-carrier-protein] reductase

Reaction: NADH (MNXM10) + H(+) (MNXM1) + O-(S-2E-octadecenoylpantetheine-4'-phosphoryl)-L-serine residue (MNXM728717) = a stearoyl-[acp] (MNXM6439) + NAD(+) (MNXM8)
Mass and charge balanced.
EC numbers: 1.3.1.9 (enoyl-[acyl-carrier-protein] reductase (NADH))

The same reaction in each source database:
- MetaCyc RXN-9635 (trans-octadec-2-enoyl-[acyl-carrier-protein] reductase): a stearoyl-[acp] + NAD+ <= a (2E)-octadec-2-enoyl-[acp] + NADH + H+
